Organism: Mus musculus

Receptors in cell-cell communication lists:
- App (Amyloid-beta precursor protein): listed by Baccin 2020; most lists have ligand and receptor the other way round; membrane ligand; curators' verdict: incorrect

Ligand: Lrp1
Protein name: Prolow-density lipoprotein receptor-related protein 1